# ISC1, inositol phosphosphingolipid phospholipase (Saccharomyces cerevisiae S288c)

Lipid-related gene in the LIPID MAPS Proteome Database (LMP007041). Gene ID 856739. UniProt P40015.

Synonyms: -
EC Number: 3.1.4.-
Cofactor: Name=Mg(2+); Xref=ChEBI:CHEBI:18420;
Function: Responsible for the hydrolysis of the phosphosphingolipids (IPS), inositol phosphorylceramide (IPC), mannosylinositol phosphorylceramide (MIPC), and mannosyldiinositol phosphorylceramide (M(IP)2C). Also active on sphingomyelin, but this activity is probably not physiologically relevant.
Pathway: Lipid metabolism; sphingolipid metabolism.
Similarity: Belongs to the neutral sphingomyelinase family
Similarity: Belongs to the neutral sphingomyelinase family. {ECO:0000305}.
Subcellular Location: Membrane; Multi-pass membrane protein.
BioCyc pathways: Y-1phospholipids degradation; sphingolipid recycling and degradation (yeast)
Reactome pathways: Ceramide signalling; Glycosphingolipid metabolism; Metabolism; Metabolism of lipids and lipoproteins; p75 NTR receptor-mediated signalling; Signalling by NGF; Signal Transduction; Sphingolipid metabolism
GO function: inositol phosphosphingolipid phospholipase activity (IDA); metal ion binding (IEA)
GO process: ceramide biosynthetic process (IMP); response to salt stress (IMP); sphingolipid catabolic process (IDA)
GO component: endoplasmic reticulum (IDA); integral component of mitochondrial outer membrane (IDA); mitochondrion (IDA)
Domains: Endonuclease/exonuclease/phosphatase